# HcpR regulon

Organism: Bacteroides thetaiotaomicron VPI-5482
Source: RegPrecise 3
Regulator type: Transcription factor
Regulation mode: activator
Size: 1 genes in 1 operons
Method: comparative genomics reconstruction; positions are relative to the first gene's start codon

Regulated operons:
Operon hcp
  Site: ATGTAACATTGGTTACAA at -91 (score 5.9)
  hcp (BT_0687): Hydroxylamine reductase (EC 1.7.-.-)

Biological process: Nitrosative stress response
Effector: Nitric oxide
Regulator family: CRP
Regulator locus tag: BT0688
Regulog: HcpR - Bacteroidaceae
